Trp-Lys-Tyr-Met-Val-Met
Rattus norvegicus, Comparative Toxicogenomics Database, MeSH C113617

Trp-Lys-Tyr-Met-Val-Met results in increased expression of protein:
- Grk2 (PMID 30399361)
